Organism: Shewanella sp. (strain W3-18-1)

Sub-pathway: deamido-NAD(+) from nicotinate D-ribonucleotide
Step 1 of 1: Probable nicotinate-nucleotide adenylyltransferase, gene nadD (Sputw3181_1037), UniProt A1RGU2, EC 2.7.7.18
  nicotinate beta-D-ribonucleotide + ATP + H(+) = deamido-NAD(+) + diphosphate [RHEA:22860]
  Evidence for the pathway: by sequence model

Sub-pathway: NAD(+) from deamido-NAD(+) (ammonia route)
Step 1 of 1: NH(3)-dependent NAD(+) synthetase, gene nadE (Sputw3181_1714), UniProt A1RIQ6, EC 6.3.1.5
  deamido-NAD(+) + NH4(+) + ATP = AMP + diphosphate + NAD(+) + H(+) [RHEA:21188]
  Evidence for the pathway: by sequence model

Pathway: NAD(+) biosynthesis (cofactor biosynthesis) in Shewanella sp. (strain W3-18-1).
